Lead
Rattus, Comparative Toxicogenomics Database, MeSH D007854

Interactions in context:
- [Lead co-treated with Aluminum co-treated with Mercury co-treated with Manganese] results in increased expression of HMOX1 protein (PMID 36220500)
- Selenium inhibits the reaction [[Lead co-treated with Aluminum co-treated with Mercury co-treated with Manganese] results in increased expression of HMOX1 protein] (PMID 36220500)
- [Zinc co-treated with Selenium] inhibits the reaction [[Lead co-treated with Aluminum co-treated with Mercury co-treated with Manganese] results in increased expression of HMOX1 protein] (PMID 36220500)
- Zinc inhibits the reaction [[Lead co-treated with Aluminum co-treated with Mercury co-treated with Manganese] results in increased expression of HMOX1 protein] (PMID 36220500)
- [Lead co-treated with Aluminum co-treated with Mercury co-treated with Manganese] results in increased expression of IL6 protein (PMID 36220500)
- Selenium inhibits the reaction [[Lead co-treated with Aluminum co-treated with Mercury co-treated with Manganese] results in increased expression of IL6 protein] (PMID 36220500)
- [Zinc co-treated with Selenium] inhibits the reaction [[Lead co-treated with Aluminum co-treated with Mercury co-treated with Manganese] results in increased expression of IL6 protein] (PMID 36220500)
- Zinc inhibits the reaction [[Lead co-treated with Aluminum co-treated with Mercury co-treated with Manganese] results in increased expression of IL6 protein] (PMID 36220500)
- [Lead co-treated with Aluminum co-treated with Mercury co-treated with Manganese] results in increased expression of NFE2L2 protein (PMID 36220500)
- Selenium inhibits the reaction [[Lead co-treated with Aluminum co-treated with Mercury co-treated with Manganese] results in increased expression of NFE2L2 protein] (PMID 36220500)
- [Zinc co-treated with Selenium] inhibits the reaction [[Lead co-treated with Aluminum co-treated with Mercury co-treated with Manganese] results in increased expression of NFE2L2 protein] (PMID 36220500)
- Zinc inhibits the reaction [[Lead co-treated with Aluminum co-treated with Mercury co-treated with Manganese] results in increased expression of NFE2L2 protein] (PMID 36220500)
- [Lead co-treated with Aluminum co-treated with Mercury co-treated with Manganese] results in increased expression of RELA protein (PMID 36220500)
- Selenium inhibits the reaction [[Lead co-treated with Aluminum co-treated with Mercury co-treated with Manganese] results in increased expression of RELA protein] (PMID 36220500)
- [Zinc co-treated with Selenium] inhibits the reaction [[Lead co-treated with Aluminum co-treated with Mercury co-treated with Manganese] results in increased expression of RELA protein] (PMID 36220500)
- Zinc inhibits the reaction [[Lead co-treated with Aluminum co-treated with Mercury co-treated with Manganese] results in increased expression of RELA protein] (PMID 36220500)
- [Lead co-treated with Aluminum co-treated with Mercury co-treated with Manganese] results in decreased expression of and results in decreased activity of SOD1 protein (PMID 36220500)
- [Selenium co-treated with Zinc] inhibits the reaction [[Lead co-treated with Aluminum co-treated with Mercury co-treated with Manganese] results in decreased expression of and results in decreased activity of SOD1 protein] (PMID 36220500)
- Selenium inhibits the reaction [[Lead co-treated with Aluminum co-treated with Mercury co-treated with Manganese] results in decreased expression of and results in decreased activity of SOD1 protein] (PMID 36220500)
- Zinc inhibits the reaction [[Lead co-treated with Aluminum co-treated with Mercury co-treated with Manganese] results in decreased expression of and results in decreased activity of SOD1 protein] (PMID 36220500)
- [Lead co-treated with Aluminum co-treated with Mercury co-treated with Manganese] results in increased expression of TNF protein (PMID 36220500)
- Selenium inhibits the reaction [[Lead co-treated with Aluminum co-treated with Mercury co-treated with Manganese] results in increased expression of TNF protein] (PMID 36220500)
- [Zinc co-treated with Selenium] inhibits the reaction [[Lead co-treated with Aluminum co-treated with Mercury co-treated with Manganese] results in increased expression of TNF protein] (PMID 36220500)
- Zinc inhibits the reaction [[Lead co-treated with Aluminum co-treated with Mercury co-treated with Manganese] results in increased expression of TNF protein] (PMID 36220500)

Effects on cell and tissue processes:
- [Lead co-treated with Aluminum co-treated with Mercury co-treated with Manganese] results in increased positive regulation of lymphocyte migration, in Liver (PMID 36220500)
- Selenium inhibits the reaction [[Lead co-treated with Aluminum co-treated with Mercury co-treated with Manganese] results in increased positive regulation of lymphocyte migration], in Liver (PMID 36220500)
- [Zinc co-treated with Selenium] inhibits the reaction [[Lead co-treated with Aluminum co-treated with Mercury co-treated with Manganese] results in increased positive regulation of lymphocyte migration], in Liver (PMID 36220500)
- Zinc inhibits the reaction [[Lead co-treated with Aluminum co-treated with Mercury co-treated with Manganese] results in increased positive regulation of lymphocyte migration], in Liver (PMID 36220500)
